Category: Pathologic Neovascularization
Organism: Homo sapiens
Source: DisGeNet, disease

Members (6):
1. BMI1, CLU, KDR, TEK, TNFSF10, VEGFA